Reaction: Dolichol phosphate, human liver homolog + Alpha-D-Glucosyl-(alpha-D-mannosyl)8-beta-D-mannosyl-diacetylchitobiosyldiphosphodolichol, human liver homolog = Dolichyl beta-D-glucosyl phosphate, human liver homolog + (alpha-D-Mannosyl)8-beta-D-mannosyl-diacetylchitobiosyldiphosphodolichol, human liver homolog
Not balanced or not checked.
Compounds:
- Dolichol phosphate, human liver homolog (MNXM145597; biggM:dolp__L)
- Alpha-D-Glucosyl-(alpha-D-mannosyl)8-beta-D-mannosyl-diacetylchitobiosyldiphosphodolichol, human liver homolog (MNXM148041; biggM:g1m8mpdol__L)
- Dolichyl beta-D-glucosyl phosphate, human liver homolog (MNXM146386; biggM:dolglcp__L)
- (alpha-D-Mannosyl)8-beta-D-mannosyl-diacetylchitobiosyldiphosphodolichol, human liver homolog (MNXM147650; biggM:m8mpdol__L)

The same reaction in each source database:
- BiGG: H+ + 0.1 Dolichol phosphate, human liver homolog + 0.1 Alpha-D-Glucosyl-(alpha-D-mannosyl)8-beta-D-mannosyl-diacetylchitobiosyldiphosphodolichol, human liver homolog = 0.1 Dolichyl beta-D-glucosyl phosphate, human liver homolog + 0.1 (alpha-D-Mannosyl)8-beta-D-mannosyl-diacetylchitobiosyldiphosphodolichol, human liver homolog

Names: Dolichyl-phosphate-glucose-glycolipid alpha-glucosyltransferase (liver)

Source identifiers: BiGG DOLPGT1_Ler
MetaNetX MNXR142805
